A drug

[Properties]
- Formula: C6H12N3PS
- Exact mass: 189.0490
- Mol weight: 189.22

[Efficacy]
- Antineoplastic, Alkylating agent

[Diseases]
- Beta-Thalassemia
- Graft rejection
- Adenocarcinoma of the breast or ovary
- Papillary carcinoma of the urinary bladder

[Targets]
- DNA

[Interactions]
- CYP inhibition: CYP2B6

[Class]
- Antineoplastic
- DG01677  Alkylating agent
- DG01723  Ethylene imine
- DG01722  Thiotepa type ethylene imine
- Metabolizing enzyme inhibitor
- DG02892  CYP2B6 inhibitor

Name of this drug: Thiotepa (JAN/USP/INN)
KEGG drug D00583
Also called: Thioplex (TN); Tepadina (TN); Rethio (TN)

[Classification]
- Anatomical Therapeutic Chemical (ATC) classification > L ANTINEOPLASTIC AND IMMUNOMODULATING AGENTS > L01 ANTINEOPLASTIC AGENTS > L01A ALKYLATING AGENTS > L01AC Ethylene imines > L01AC01 Thiotepa
- USP drug classification > Antineoplastics > Alkylating Agents > Alkylating Agents, Other > Thiotepa
- Therapeutic category of drugs in Japan > 4  Agents affecting cellular function > 42  Antineoplastics > 421  Alkylating agents > 4212  Ethyleneimines
- Drug groups > Antineoplastic > DG01677  Alkylating agent > DG01723  Ethylene imine > DG01722  Thiotepa type ethylene imine
- Drug groups > Metabolizing enzyme inhibitor > DG02892  CYP2B6 inhibitor
- New drug approvals in Europe [br08329.html] > European public assessment reports (EPAR) authorised medicine
- New drug approvals in Japan [br08318.html] > Drugs with new active ingredients
- Drug metabolizing enzymes and transporters [br08309.html] > Drug metabolizing enzymes

[Comment]
- Ethylene imine
- Same as: C07641
- Therapeutic category: 4212
- ATC code: L01AC01
- Product: D00583<JP/US>

[Cross-references]
- CAS: 52-24-4
- PubChem: 7847649
- ChEBI: 9570
- LigandBox: D00583
- J-GLOBAL: J2.307H
